MNXR101715: Malate oxidase

Reaction: (S)-malate (MNXM1107192) + O2 (MNXM735438) = oxaloacetate (MNXM46) + H2O2 (MNXM732620)
Mass and charge balanced.
Compounds:
- (S)-malate (MNXM1107192; chebi:15589), C4H4O5, charge -2, SMILES O=C([O-])C[C@H](O)C(=O)[O-]
- O2 (MNXM735438; chebi:15379), O2, charge 0, SMILES O=O
- oxaloacetate (MNXM46; chebi:16452), C4H2O5, charge -2, SMILES O=C([O-])CC(=O)C(=O)[O-]
- H2O2 (MNXM732620; chebi:16240), H2O2, charge 0, SMILES [H]OO[H]
EC numbers: 1.1.3.3 (Deleted entry); 1.1.5.4 (malate dehydrogenase (quinone))

The same reaction in each source database:
- BiGG MOX (Malate oxidase): Hydrogen peroxide + Oxaloacetate = L-Malate + O2 O2
- KEGG R00360 ((S)-malate:oxygen oxidoreductase): (S)-Malate + Oxygen <=> Oxaloacetate + Hydrogen peroxide
- ModelSEED rxn00264 ((S)-Malate:oxygen oxidoreductase; (S)-malate:oxygen oxidoreductase; FAD-dependent malate oxidase; R00360; malate oxidase; malic dehydrogenase II; malic oxidase): O2 + L-Malate = H2O2 + Oxaloacetate
- ModelSEED rxn20161 (malate oxidase; (S)-Malate:oxygen oxidoreductase; (S)-malate:oxygen oxidoreductase; FAD-dependent malate oxidase; MALOX-RXN.p; malic dehydrogenase II; malic oxidase): O2 + L-Malate = H2O2 + Oxaloacetate
